Indole-3-acetyl-myo-inositol
KEGG compound C03868
Also called: Indol-3-ylacetyl-myo-inositol; Indole-3-ylacetyl-myo-inositol

Properties:
* Formula: C16H19NO7
* Exact mass: 337.1162
* Mol weight: 337.32

Reactions:
* Indole-3-acetyl-beta-1-D-glucoside + myo-Inositol <=> D-Glucose + Indole-3-acetyl-myo-inositol (R04333, EC 2.3.1.72)
* UDP-alpha-D-galactose + Indole-3-acetyl-myo-inositol <=> UDP + 5-O-(Indol-3-ylacetyl-myo-inositol) D-galactoside (R04334, EC 2.4.1.156)
* UDP-L-arabinose + Indole-3-acetyl-myo-inositol <=> UDP + Indol-3-ylacetyl-myo-inositol L-arabinoside (R04335, EC 2.4.2.34)

Cross-references:
* PubChem: 6603
* ChEBI: 15711
* KNApSAcK: C00000122
* J-GLOBAL: J2.341.034F
